4-naphthalene-1-yl-3a,4,5,9b-tetrahydro-3-H-cyclopenta(c)quinoline-8-sulfonic acid amide
Homo sapiens, Comparative Toxicogenomics Database, MeSH C523471

Effects on cell and tissue processes:
- [N-(1-azabicyclo(2.2.2)oct-3-yl)(5-(2-pyridyl)thiophene-2-carboxamide) co-treated with 4-naphthalene-1-yl-3a,4,5,9b-tetrahydro-3-H-cyclopenta(c)quinoline-8-sulfonic acid amide] results in increased positive regulation of cytosolic calcium ion concentration, in Induced Pluripotent Stem Cells, Neurons, Cells, Cultured (PMID 25906356)
